PIGF: pathway-derived functional interactions
Reactome functional interaction network. Organism: Homo sapiens.

- PIGF is functionally linked, without direction, to [same complex] PIGG, PIGO.